DUR12 (SGD:S000000412)
Organism: Saccharomyces cerevisiae S288C
Type: Gene Ontology causal activity model

Annotated activities:
- DUR12 has allophanate hydrolase activity [mutant phenotype: PMID 6105114]
- DUR12 acts in allantoin catabolic process [author statement supported by traceable reference: PMID 1938916]
- DUR12 acts in urea catabolic process [mutant phenotype: PMID 6105114]
- DUR12 has urea carboxylase activity [mutant phenotype: PMID 6105114]
Other statements:
- DUR12 (located in cytoplasm) [high throughput direct assay: PMID 14562095]